Reaction: PMF [side 1] + deferrichrome [side 2] = PMF [side 2] + deferrichrome [side 1]
Mass and charge balanced. Transport between compartments.
Compounds:
- PMF (MNXM01; mnx:PMF), H, charge 1, SMILES [H+]
- deferrichrome (MNXM1107427; chebi:90132), C27H45N9O12, charge 0, SMILES CC(=O)N(O)CCC[C@@H]1NC(=O)CNC(=O)CNC(=O)CNC(=O)[C@H](CCCN(O)C(C)=O)NC(=O)[C@H](CCCN(O)C(C)=O)NC1=O

The same reaction in each source database:
- BiGG: H+ [cytosol] + Ferrichrome minus Fe(III) [periplasm] = Ferrichrome minus Fe(III) [cytosol] + H+ [periplasm]
- ModelSEED: H+ [outside] + Ferrichrome minus Fe(III) [inside] = H+ [inside] + Ferrichrome minus Fe(III) [outside]

Names: Ferrichrome (minus Fe) secretion (to periplasm); ferrichrome (minus Fe) secretion (to periplasm); FECRMUtpp; ferrichrome (minus Fe) secretion

Source identifiers: BiGG FECRMUtpp, ModelSEED rxn08500
MetaNetX MNXR192687
